Reaction: acyl-CoA:16-epivellosimine O-acetyltransferase (cyclizing)
KEGG reaction R05876

## Equation
Acetyl-CoA + 16-Epivellosimine <=> CoA + Vinorine

## Compounds
  CoA (C00010, C21H36N7O16P3S)
  Acetyl-CoA (C00024, C23H38N7O17P3S)
  16-Epivellosimine (C11633, C19H20N2O)
  Vinorine (C11807, C21H22N2O2)

## Substrate-product pairs
  CoA / Acetyl-CoA (RC00004)
  16-Epivellosimine / Vinorine (RC01648)

## Pathways
  Indole alkaloid biosynthesis (map00901)
  Biosynthesis of secondary metabolites (map01110)

## Enzymes
  vinorine synthase (EC 2.3.1.160)

## Orthologs
  vinorine synthase (K12694)

## Cross-references
  RHEA: 24019
